Type: synthetic organic

Targets:
δ receptor [OPRD1] (agonist, full agonist; pKi 6.7; human; PMID 9686407)
κ receptor [OPRK1] (agonist, partial agonist; pKi 7.1; human; PMID 9686407)
μ receptor [OPRM1] (agonist, full agonist; pKi 8.8; human; PMID 9686407)

Ligand: dihydromorphine